# E3 ubiquitin-protein ligase RNF165
KEGG ortholog K17821
Symbol: RNF165
EC: 2.3.2.27

Functional classification:
- KEGG Orthology (KO) > Brite Hierarchies > Protein families: genetic information processing > Ubiquitin system
- Enzymes > 2. Transferases > 2.3  Acyltransferases > 2.3.2  Aminoacyltransferases > 2.3.2.27  RING-type E3 ubiquitin transferase
- Ubiquitin system > Ubiquitin ligases (E3) > Single Ring-finger type E3 > Other single Ring-finger type E3

Genes in model organisms:
- Homo sapiens (human): ARK2C
- Mus musculus (house mouse): Ark2c
- Rattus norvegicus (rat): Ark2c
- Danio rerio (zebrafish): ark2ca, ark2cb

References:
- Kelly CE et al. Rnf165/Ark2C enhances BMP-Smad signaling to mediate motor axon extension. PLoS Biol 11:e1001538 (2013) PMID:23610558
